MNXR205974: reaction in the MetaNetX namespace

Reaction: sn-glycero-3-phospho-(1'-rac-glycerol) + tetradecanoate = 1-tetradecanoyl-sn-glycerol 3-phosphate + H2O
Not balanced or not checked.
Compounds:
- sn-glycero-3-phospho-(1'-rac-glycerol) (MNXM1106891; chebi:84515), C6H14O8P, charge -1, SMILES O=P([O-])(OCC(O)CO)OC[C@H](O)CO
- tetradecanoate (MNXM314; chebi:30807), C14H27O2, charge -1, SMILES CCCCCCCCCCCCCC(=O)[O-]
- 1-tetradecanoyl-sn-glycerol 3-phosphate (MNXM1371573; chebi:72683), C17H33O7P, charge -2, SMILES CCCCCCCCCCCCCC(=O)OC[C@@H](O)COP(=O)([O-])[O-]
- H2O (WATER; mnx:WATER), H2O, charge 0, SMILES [H]O[H]

The same reaction in each source database:
- VMH LPLIPAL1G140: Water + 1-Acyl-sn-glycero-3-phosphoglycerol (n-C14:0) => h + tetradecanoate (n-C14:0) + Glycerophosphoglycerol
